Jph2 (MGI:MGI:1891496)
Organism: Mus musculus
Type: Gene Ontology causal activity model

Annotated activities:
- Jph2 acts causally upstream of or within positive regulation of cytosolic calcium ion concentration [mutant phenotype: PMID 10949023]
- Jph2 has protein binding; input Cav3 [physical interaction: PMID 15541368]
Other statements:
- Jph2 (located in Z disc (part of striated muscle tissue)) [direct assay: PMID 10949023]
- Jph2 (located in membrane (part of heart left ventricle)) [direct assay: PMID 15541368]
- Jph2 (located in sarcoplasmic reticulum) [direct assay: PMID 10949023]